A compound

[Properties]
  Formula: C27H28N6O
  Exact mass: 452.2325
  Mol weight: 452.55

The compound described above: Hoechst 33342
KEGG compound C11189
Also called: Hoe 33342

[Cross-references]
  CAS: 23491-52-3
  PubChem: 13370
  PDB-CCD: HT1[PDBj]
  NIKKAJI: J283.606H
